Pathway figure: Intermittent hypoxia response pathway mediates parallel disruptions in secretory profiles and metabolic homeostasis across obesity and SDBs pathophysiologies
Paper: Therapeutic nutrition strategies for the shared pathophysiology of obesity and sleep-disordered breathings. Chunzhuo Xu, et al. Nutr J. 2026;25(NA). PMC12797538, F3
Text mining of the figure suggests these Homo sapiens genes: HIF1A, SETD2, ARNT, NFKB1, ATP8A2, SCD, CXCL8, IL6, SLC2A4

Caption: The intermittent hypoxia response pathway mediates parallel disruptions in secretory profiles and metabolic homeostasis across obesity and SDBs pathophysiologies. Intermittent hypoxia activates HIFs to drive systemic metabolic dysregulation through three interconnected mechanisms: promoting insulin-resistant adipocyte remodeling, inducing SREBP-1/SCD-1-mediated hepatic steatosis, and triggering ROS-dependent mitochondrial dysfunction. The cyclical nature of CIH in SDB generates ROS while depleting antioxidant defenses, creating a state of oxidative stress that damages multiple organ systems. These pathological changes collectively increase susceptibility to metabolic syndrome, progressive liver disease, and cardiovascular complications. Abbreviations: FFA: free fatty acid; HIF: hypoxia-inducing factor; OS: oxidative stress; ROS: reactive oxygen species
